Reaction: 2-Oxoglutarate + L-3-Amino-isobutanoate <-> L-Glutamate + (S)-Methylmalonate semialdehyde (SABIO-RK)

Rattus norvegicus: (S)-3-amino-2-methylpropionate transaminase (EC 2.6.1.22).
  - 2-Oxoglutarate + L-3-Amino-isobutanoate => L-Glutamate + (S)-Methylmalonate semialdehyde; rate law Michaelis-Menten; pH 8.8, 37 °C; Vmax 8.333e-06 mol s^-1 g^-1, concentration(Pyridoxal phosphate) 0.0005 M, Km(L-3-Amino-isobutanoate) 0.00272 M, concentration(2-Oxoglutarate) 0.001 M